Pathway figure: E3 ubiquitin ligases in the development and progression of glioblastoma
Paper: The role of E3 ubiquitin ligases in the development and progression of glioblastoma. Luke M. Humphreys, et al. Cell Death Differ. 2021 Feb;28(2):522-537. PMC7862665, F2
Candidate Homo sapiens genes, from OCR of the figure and alias matching: EGFR, GRB2, CBL, CTNNB1, PTEN, TRIM11, PFKP, TRIM21, NF1, FYN, PDK1, KBTBD7, TRAF6, GSK3B, TRIM24, CIC, STAT3, PHLPP1, ETV1, TRIM9
Candidate Mus musculus genes, from OCR of the figure and alias matching: Egfr, Grb2, Cbl, Ctnnb1, ras, Pten, Trim11, Pfkp, Trim21, Nf1, Fyn, Pdk1, Kbtbd7, Traf6, Gsk3b, Trim24, Cic, Stat3, Phlpp1, Etv1, Trim9

Caption: RTKs are transmembrane receptors containing extracellular, transmembrane and intracellular portions. The extracellular domain interfaces with the extracellular milieu allowing expressing cells to react and adapt to extracellular signals. Upon binding their cognate ligands, RTKs undergo autophosphorylation leading to downstream signalling []. In this way, RTKs transduce extracellular cues as signals into a cell. EGF signalling is a prototypical example of altered RTK signalling in GB. Activation of the receptor leads to phosphorylation of c-terminal residue tyrosines, facilitating the docking of Src homology (SH) domain-containing proteins and activation of several pathways, including the MAPK pathway, signal transducers and activators of transcription (STAT) signalling and Src-dependent phosphoinositide 3-kinase (PI3K)/Akt signalling []. At the membrane, E3s such as c-CBL can decrease oncogenic signalling by promoting EGFR ubiquitylation and turnover. RTK signalling converges on several pathways including the phosphoinositide 3-kinase (PI3K)/Akt pathway. Activation-dependent phosphorylation of RTKs (such as EGFR) facilitates the binding of class 1a PI3K via SH2 domains. This leads to the activation of PI3K and subsequent phosphorylation of phosphatidylinositol 4,5-bisphosphate to generate phosphatidylinositol 4,5-triphosphate (PIP3) []. Via pleckstrin homology (PH) domains, Akt binds PIP3 where it is phosphorylated by phosphoinositide-dependent protein kinase-1 (PDK-1). An important negative regulator of this pathway is the phosphatase and tensin homologue (PTEN), a protein whose gene is mutated/deleted in 41% of GB cases. Akt signalling can also be modulated via negative feedback loops with phosphatases including PH domain leucine-rich repeat protein phosphatase (PHLPP) [, ]. The MAPK pathway is an important downstream signalling pathway activated by RTKs. As one of the most commonly mutated pathways in human cancer, it translates extracellular signals into cellular phenotypes such as proliferation, differentiation, migration and invasion []. Following RTK activation, son of sevenless (Sos) is recruited to the plasma membrane via interaction with Grb2. Sos is a guanine nucleotide exchange factor (GEF) which promotes the activation of membrane-bound RAS via binding of guanosine triphosphate (GTP) with Ras. Active Ras can then promote multiple oncogenic cellular responses. In contrast, GTPase-activating proteins (GAPs) accelerate Ras-mediated GTP hydrolysis and act as negative regulators of Ras signalling and are therefore tumour suppressors []. Red icons represent E3 ligases and their functions as observed in GB models. Where specific substrates are yet to be identified, E3 ligases appear as pink icons.
